MNXR155241: CDP-choline: diacylglycerol choline phosphotransferase (22:6(4Z,7Z,10Z,13Z,16Z,19Z)/18:1(9Z))

Reaction: 1,2-Diacyl-sn-glycerol(22:6(4Z,7Z,10Z,13Z,16Z,19Z)/18:1(9Z)) (MNXM1091580) + CDP-choline (MNXM1103046) = Phosphatidylcholine(22:6(4Z,7Z,10Z,13Z,16Z,19Z)/18:1(9Z)) (MNXM1093813) + CMP (MNXM1103302)
Not balanced or not checked.

The same reaction in each source database:
- BiGG CHOPT_DHA_OLE_c (CDP-choline: diacylglycerol choline phosphotransferase (22:6(4Z,7Z,10Z,13Z,16Z,19Z)/18:1(9Z))): CMP C9H12N3O8P + H+ + Phosphatidylcholine(22:6(4Z,7Z,10Z,13Z,16Z,19Z)/18:1(9Z)) = CDPcholine C14H25N4O11P2 + 1,2-Diacyl-sn-glycerol(22:6(4Z,7Z,10Z,13Z,16Z,19Z)/18:1(9Z))
